# ArgR regulon

Organism: Salmonella typhimurium LT2
Source: RegPrecise 3
Regulator type: Transcription factor
Regulation mode: repressor
Size: 27 genes in 13 operons
Method: comparative genomics reconstruction; positions are relative to the first gene's start codon

Regulated operons:
Operon argA
  Sites: ACAGAATAAAAATACACT at -52 (score 4.6); TTCGAATAATAATTCACT at -31 (score 4.9)
  argA (STM2992): N-alpha-acetylglutamate synthase
Operon artJ
  Sites: TTAAAATATTTAATCATT at -103 (score 4); ATTGCATACAAATTCAAT at -82 (score 5.1)
  artJ (STM0887): arginine ABC transporter, substrate-binding protein
Operon argF
  Sites: AATGAATAATCATCCATA at -66 (score 4.3); AGTGAATTTTAATTCAAT at -45 (score 5.4)
  argF (STM4469): ornithine carbamoyltransferase
Operon argR
  Site: TTTGCATAAAAATTCATC at -64 (score 4.9)
  argR (STM3360): arginine repressor
Operon gltB-gltD
  Site: ATTGCATAATCAAGCAAA at -574 (score 4.5)
  gltB (STM3330): glutamate synthase, large subunit
  gltD (STM3331): glutamate synthase, small subunit
Operon astC-astA-astD-astB-astE
  Sites: ACTGAATAATATTTCGCT at -234 (score 4.3); ATTCACTTTTCATGCAGT at -182 (score 3.7)
  astC (STM1303): acetylornithine and succinylornithine aminotransferase
  astA (STM1304): arginine succinyltransferase
  astD (STM1305): succinylglutamic semialdehyde dehydrogenase
  astB (STM1306): succinylarginine dihydrolase
  astE (STM1307): succinylglutamate desuccinylase
Operon carA-carB
  Sites: AATGAATTAATATGCAAA at -49 (score 5.3); AGTGAGTGAATATTCTCT at -28 (score 3.9)
  carA (STM0066): carbamoyl-phosphate synthase small subunit
  carB (STM0067): carbamoyl-phosphate synthase large subunit
Operon argG
  Site: TTTGCATAAAAATGCACT at -67 (score 5.2)
  argG (STM3290.S): argininosuccinate synthase
Operon argC-argB-argH
  Sites: TATCAATATTCATGCATT at -62 (score 4.2); TATGAATAAAAATACATT at -41 (score 5)
  argC (STM4121): N-acetyl-gamma-glutamyl-phosphate reductase
  argB (STM4122): acetylglutamate kinase
  argH (STM4123): hypothetical protein
Operon artP-artI-artQ-artM
  Sites: ATTGCATAACTATTCTGC at -73 (score 4); TGTCAATGAGTATTCAAT at -5 (score 4)
  artP (STM0891): arginine ABC transporter, ATP-binding protein
  artI (STM0890): arginine ABC transporter, substrate-binding protein
  artQ (STM0889): arginine ABC transporter, permease protein
  artM (STM0888): arginine ABC transporter, permease protein
Operon argE
  Sites: AATGTATTTTTATTCATA at -65 (score 5); AATGCATGAATATTGATA at -44 (score 4.2)
  argE (STM4120): acetylornithine deacetylase
Operon argD
  Sites: AGTGATTTTTTATTCATA at -69 (score 4.8); TGTGATTATAATTTCACT at -48 (score 4.4)
  argD (STM3468): acetylornithine/succinyldiaminopimelate aminotransferase
Operon hisJ-hisQ-hisM-hisP
  Sites: AATGCATACTTAATCGAT at -140 (score 4.1); AATCGATTTTTATGCAAA at -129 (score 4.1)
  hisJ (STM2354): histidine ABC transporter, substrate-binding protein
  hisQ (STM2353): histidine ABC transporter, permease protein
  hisM (STM2352): histidine ABC transporter, inner membrane permease
  hisP (STM2351): histidine ABC transporter, ATP-binding protein

Biological process: Arginine biosynthesis; Arginine degradation
Effector: Arginine
Regulator family: ArgR
Regulator locus tag: STM3360
Regulog: ArgR - Enterobacteriales
